Left side:
- estrone: CHEBI:17263; formula C18H22O2, charge 0; SMILES C[C@]12CC[C@@H]3c4ccc(O)cc4CC[C@H]3[C@@H]1CCC2=O
- UDP-alpha-D-glucuronate [UDP-α-D-glucuronate(3−)]: CHEBI:58052; formula C15H19N2O18P2, charge -3; SMILES O=C([O-])[C@H]1O[C@H](OP(=O)([O-])OP(=O)([O-])OC[C@H]2O[C@@H](n3ccc(=O)[nH]c3=O)[C@H](O)[C@@H]2O)[C@H](O)[C@@H](O)[C@@H]1O
Right side:
- estrone 3-O-(beta-D-glucuronate) [estrone 3-O-(β-D-glucuronide)(1−)]: CHEBI:136634; formula C24H29O8, charge -1; SMILES C[C@]12CC[C@@H]3c4ccc(O[C@@H]5O[C@H](C(=O)[O-])[C@@H](O)[C@H](O)[C@H]5O)cc4CC[C@H]3[C@@H]1CCC2=O
- UDP [UDP(3−)]: CHEBI:58223; formula C9H11N2O12P2, charge -3; SMILES O=c1ccn([C@@H]2O[C@H](COP(=O)([O-])OP(=O)([O-])[O-])[C@@H](O)[C@H]2O)c(=O)[nH]1
- H(+) [hydron]: CHEBI:15378; formula H, charge 1; SMILES [H+]
Reaction SMILES (left to right): [H][C@@]12CCC3=C(C=CC(O)=C3)[C@@]1([H])CC[C@]1(C)C(=O)CC[C@@]21[H].O=C1C=CN([C@@H]2O[C@H](COP(=O)([O-])OP(=O)([O-])O[C@H]3O[C@H](C(=O)[O-])[C@@H](O)[C@H](O)[C@H]3O)[C@@H](O)[C@H]2O)C(=O)N1>>[H][C@@]12CCC3=C(C=CC(O[C@@H]4O[C@H](C(=O)[O-])[C@@H](O)[C@H](O)[C@H]4O)=C3)[C@@]1([H])CC[C@]1(C)C(=O)CC[C@@]21[H].O=C1C=CN([C@@H]2O[C@H](COP(=O)([O-])OP(=O)([O-])[O-])[C@@H](O)[C@H]2O)C(=O)N1.[H+]
Status: approved, chemically balanced.

Enzymes curated in Swiss-Prot (5 proteins, 2 organisms):
- Homo sapiens (Human): UGT1A3, UDP-glucuronosyltransferase 1A3 (P35503; physiological direction left-to-right; experimental; PMID:15472229); UGT1A10, UDP-glucuronosyltransferase 1A10 (Q9HAW8; physiological direction left-to-right; experimental; PMID:26220143); UGT1A8, UDP-glucuronosyltransferase 1A8 (Q9HAW9; physiological direction left-to-right; experimental; PMID:15472229)
- Rattus norvegicus (Rat): Ugt1a8, UDP-glucuronosyltransferase 1A8 (Q64634; physiological direction left-to-right; by similarity); Ugt1a3, UDP-glucuronosyltransferase 1A3 (Q64637; physiological direction left-to-right; by similarity)

Literature: PMID:15472229, PMID:26220143, PMID:14986168

These participants make up RHEA:52476: estrone + UDP-alpha-D-glucuronate = estrone 3-O-(beta-D-glucuronate) + UDP + H(+)
Gene Ontology function: GO:0015020 glucuronosyltransferase activity
Specific form of: alcohol glucuronate acceptor + UDP-alpha-D-glucuronate = a beta-D-glucuronoside + UDP + H(+) (RHEA:63692)
